# 2-[(2-Aminoethylcarbamoyl)methyl]-2-hydroxybutanedioate
KEGG compound C22073

[Properties]
Formula: C8H14N2O6
Exact mass: 234.0852
Mol weight: 234.21

[Reactions]
2-[(L-Alanin-3-ylcarbamoyl)methyl]-2-hydroxybutanedioate <=> 2-[(2-Aminoethylcarbamoyl)methyl]-2-hydroxybutanedioate + CO2 (R12309, EC 4.1.1.117)
ATP + 2-[(2-Aminoethylcarbamoyl)methyl]-2-hydroxybutanedioate + L-2,3-Diaminopropanoate <=> AMP + Diphosphate + 2-[(L-Alanin-3-ylcarbamoyl)methyl]-3-(2-aminoethylcarbamoyl)-2-hydroxypropanoate (R12311, EC 6.3.2.55)

[Pathways]
Biosynthesis of various siderophores (map00975)
Metabolic pathways (map01100)
Biosynthesis of secondary metabolites (map01110)

[Modules]
Staphyloferrin B biosynthesis, L-serine => staphyloferrin B (M00875)

[Cross-references]
PubChem: 384585132
